Curated chemical-gene interactions, Comparative Toxicogenomics Database (part 4 of 7)
Organism: Homo sapiens

- [NOG protein co-treated with the compound co-treated with dorsomorphin co-treated with 4-(5-benzo(1,3)dioxol-5-yl-4-pyridin-2-yl-1H-imidazol-2-yl)benzamide] results in decreased expression of ING3 mRNA (PMID 27188386)
- [NOG protein co-treated with the compound co-treated with dorsomorphin co-treated with 4-(5-benzo(1,3)dioxol-5-yl-4-pyridin-2-yl-1H-imidazol-2-yl)benzamide] results in increased expression of INHBE mRNA (PMID 27188386)
- [NOG protein co-treated with the compound co-treated with dorsomorphin co-treated with 4-(5-benzo(1,3)dioxol-5-yl-4-pyridin-2-yl-1H-imidazol-2-yl)benzamide] results in increased expression of INPP5D mRNA (PMID 27188386)
- [NOG protein co-treated with the compound co-treated with dorsomorphin co-treated with 4-(5-benzo(1,3)dioxol-5-yl-4-pyridin-2-yl-1H-imidazol-2-yl)benzamide] results in decreased expression of INSIG1 mRNA (PMID 27188386)
- [NOG protein co-treated with the compound co-treated with dorsomorphin co-treated with 4-(5-benzo(1,3)dioxol-5-yl-4-pyridin-2-yl-1H-imidazol-2-yl)benzamide] results in decreased expression of IREB2 mRNA (PMID 27188386)
- [NOG protein co-treated with the compound co-treated with dorsomorphin co-treated with 4-(5-benzo(1,3)dioxol-5-yl-4-pyridin-2-yl-1H-imidazol-2-yl)benzamide] results in increased expression of ISL2 mRNA (PMID 27188386)
- [NOG protein co-treated with the compound co-treated with dorsomorphin co-treated with 4-(5-benzo(1,3)dioxol-5-yl-4-pyridin-2-yl-1H-imidazol-2-yl)benzamide] results in decreased expression of ITGA4 mRNA (PMID 27188386)
- [NOG protein co-treated with the compound co-treated with dorsomorphin co-treated with 4-(5-benzo(1,3)dioxol-5-yl-4-pyridin-2-yl-1H-imidazol-2-yl)benzamide] results in decreased expression of JADE1 mRNA (PMID 27188386)
- [NOG protein co-treated with the compound co-treated with dorsomorphin co-treated with 4-(5-benzo(1,3)dioxol-5-yl-4-pyridin-2-yl-1H-imidazol-2-yl)benzamide] results in decreased expression of JAZF1 mRNA (PMID 27188386)
- [NOG protein co-treated with the compound co-treated with dorsomorphin co-treated with 4-(5-benzo(1,3)dioxol-5-yl-4-pyridin-2-yl-1H-imidazol-2-yl)benzamide] results in increased expression of JDP2 mRNA (PMID 27188386)
- [NOG protein co-treated with the compound co-treated with dorsomorphin co-treated with 4-(5-benzo(1,3)dioxol-5-yl-4-pyridin-2-yl-1H-imidazol-2-yl)benzamide] results in decreased expression of JPH4 mRNA (PMID 27188386)
- [NOG protein co-treated with the compound co-treated with dorsomorphin co-treated with 4-(5-benzo(1,3)dioxol-5-yl-4-pyridin-2-yl-1H-imidazol-2-yl)benzamide] results in increased expression of JUN mRNA (PMID 27188386)
- [NOG protein co-treated with the compound co-treated with dorsomorphin co-treated with 4-(5-benzo(1,3)dioxol-5-yl-4-pyridin-2-yl-1H-imidazol-2-yl)benzamide] results in increased expression of JUNB mRNA (PMID 27188386)
- [NOG protein co-treated with the compound co-treated with dorsomorphin co-treated with 4-(5-benzo(1,3)dioxol-5-yl-4-pyridin-2-yl-1H-imidazol-2-yl)benzamide] results in decreased expression of KAT14 mRNA (PMID 27188386)
- [NOG protein co-treated with the compound co-treated with dorsomorphin co-treated with 4-(5-benzo(1,3)dioxol-5-yl-4-pyridin-2-yl-1H-imidazol-2-yl)benzamide] results in decreased expression of KAT6A mRNA (PMID 27188386)
- [NOG protein co-treated with the compound co-treated with dorsomorphin co-treated with 4-(5-benzo(1,3)dioxol-5-yl-4-pyridin-2-yl-1H-imidazol-2-yl)benzamide] results in increased expression of KATNBL1 mRNA (PMID 27188386)
- [NOG protein co-treated with the compound co-treated with dorsomorphin co-treated with 4-(5-benzo(1,3)dioxol-5-yl-4-pyridin-2-yl-1H-imidazol-2-yl)benzamide] results in decreased expression of KCNJ3 mRNA (PMID 27188386)
- [NOG protein co-treated with the compound co-treated with dorsomorphin co-treated with 4-(5-benzo(1,3)dioxol-5-yl-4-pyridin-2-yl-1H-imidazol-2-yl)benzamide] results in decreased expression of KCNK10 mRNA (PMID 27188386)
- [NOG protein co-treated with the compound co-treated with dorsomorphin co-treated with 4-(5-benzo(1,3)dioxol-5-yl-4-pyridin-2-yl-1H-imidazol-2-yl)benzamide] results in increased expression of KEAP1 mRNA (PMID 27188386)
- [NOG protein co-treated with the compound co-treated with dorsomorphin co-treated with 4-(5-benzo(1,3)dioxol-5-yl-4-pyridin-2-yl-1H-imidazol-2-yl)benzamide] results in increased expression of KIF1A mRNA (PMID 27188386)
- [NOG protein co-treated with the compound co-treated with dorsomorphin co-treated with 4-(5-benzo(1,3)dioxol-5-yl-4-pyridin-2-yl-1H-imidazol-2-yl)benzamide] results in increased expression of KIF25-AS1 mRNA (PMID 27188386)
- [NOG protein co-treated with the compound co-treated with dorsomorphin co-treated with 4-(5-benzo(1,3)dioxol-5-yl-4-pyridin-2-yl-1H-imidazol-2-yl)benzamide] results in increased expression of KIF5C mRNA (PMID 27188386)
- [NOG protein co-treated with the compound co-treated with dorsomorphin co-treated with 4-(5-benzo(1,3)dioxol-5-yl-4-pyridin-2-yl-1H-imidazol-2-yl)benzamide] results in decreased expression of KIRREL2 mRNA (PMID 27188386)
- [NOG protein co-treated with the compound co-treated with dorsomorphin co-treated with 4-(5-benzo(1,3)dioxol-5-yl-4-pyridin-2-yl-1H-imidazol-2-yl)benzamide] results in decreased expression of KLF3-AS1 mRNA (PMID 27188386)
- [NOG protein co-treated with the compound co-treated with dorsomorphin co-treated with 4-(5-benzo(1,3)dioxol-5-yl-4-pyridin-2-yl-1H-imidazol-2-yl)benzamide] results in increased expression of KLF5 mRNA (PMID 27188386)
- [NOG protein co-treated with the compound co-treated with dorsomorphin co-treated with 4-(5-benzo(1,3)dioxol-5-yl-4-pyridin-2-yl-1H-imidazol-2-yl)benzamide] results in increased expression of KLF9 mRNA (PMID 27188386)
- [NOG protein co-treated with the compound co-treated with dorsomorphin co-treated with 4-(5-benzo(1,3)dioxol-5-yl-4-pyridin-2-yl-1H-imidazol-2-yl)benzamide] results in decreased expression of KLHDC8A mRNA (PMID 27188386)
- [NOG protein co-treated with the compound co-treated with dorsomorphin co-treated with 4-(5-benzo(1,3)dioxol-5-yl-4-pyridin-2-yl-1H-imidazol-2-yl)benzamide] results in decreased expression of KLHDC9 mRNA (PMID 27188386)
- [NOG protein co-treated with the compound co-treated with dorsomorphin co-treated with 4-(5-benzo(1,3)dioxol-5-yl-4-pyridin-2-yl-1H-imidazol-2-yl)benzamide] results in increased expression of KLHL21 mRNA (PMID 27188386)
- [NOG protein co-treated with the compound co-treated with dorsomorphin co-treated with 4-(5-benzo(1,3)dioxol-5-yl-4-pyridin-2-yl-1H-imidazol-2-yl)benzamide] results in decreased expression of KLHL29 mRNA (PMID 27188386)
- [NOG protein co-treated with the compound co-treated with dorsomorphin co-treated with 4-(5-benzo(1,3)dioxol-5-yl-4-pyridin-2-yl-1H-imidazol-2-yl)benzamide] results in decreased expression of KLHL5 mRNA (PMID 27188386)
- [NOG protein co-treated with the compound co-treated with dorsomorphin co-treated with 4-(5-benzo(1,3)dioxol-5-yl-4-pyridin-2-yl-1H-imidazol-2-yl)benzamide] results in decreased expression of KMT2A mRNA (PMID 27188386)
- [NOG protein co-treated with the compound co-treated with dorsomorphin co-treated with 4-(5-benzo(1,3)dioxol-5-yl-4-pyridin-2-yl-1H-imidazol-2-yl)benzamide] results in decreased expression of KRAS mRNA (PMID 27188386)
- [NOG protein co-treated with the compound co-treated with dorsomorphin co-treated with 4-(5-benzo(1,3)dioxol-5-yl-4-pyridin-2-yl-1H-imidazol-2-yl)benzamide] results in increased expression of KRT18 mRNA (PMID 27188386)
- [NOG protein co-treated with the compound co-treated with dorsomorphin co-treated with 4-(5-benzo(1,3)dioxol-5-yl-4-pyridin-2-yl-1H-imidazol-2-yl)benzamide] results in increased expression of KRT8 mRNA (PMID 27188386)
- [NOG protein co-treated with the compound co-treated with dorsomorphin co-treated with 4-(5-benzo(1,3)dioxol-5-yl-4-pyridin-2-yl-1H-imidazol-2-yl)benzamide] results in increased expression of LAYN mRNA (PMID 27188386)
- [NOG protein co-treated with the compound co-treated with dorsomorphin co-treated with 4-(5-benzo(1,3)dioxol-5-yl-4-pyridin-2-yl-1H-imidazol-2-yl)benzamide] results in increased expression of LCN1 mRNA (PMID 27188386)
- [NOG protein co-treated with the compound co-treated with dorsomorphin co-treated with 4-(5-benzo(1,3)dioxol-5-yl-4-pyridin-2-yl-1H-imidazol-2-yl)benzamide] results in decreased expression of LFNG mRNA (PMID 27188386)
- [NOG protein co-treated with the compound co-treated with dorsomorphin co-treated with 4-(5-benzo(1,3)dioxol-5-yl-4-pyridin-2-yl-1H-imidazol-2-yl)benzamide] results in increased expression of LHX8 mRNA (PMID 27188386)
- [NOG protein co-treated with the compound co-treated with dorsomorphin co-treated with 4-(5-benzo(1,3)dioxol-5-yl-4-pyridin-2-yl-1H-imidazol-2-yl)benzamide] results in increased expression of LIFR mRNA (PMID 27188386)
- [NOG protein co-treated with the compound co-treated with dorsomorphin co-treated with 4-(5-benzo(1,3)dioxol-5-yl-4-pyridin-2-yl-1H-imidazol-2-yl)benzamide] results in increased expression of LINC00304 mRNA (PMID 27188386)
- [NOG protein co-treated with the compound co-treated with dorsomorphin co-treated with 4-(5-benzo(1,3)dioxol-5-yl-4-pyridin-2-yl-1H-imidazol-2-yl)benzamide] results in decreased expression of LINC00648 mRNA (PMID 27188386)
- [NOG protein co-treated with the compound co-treated with dorsomorphin co-treated with 4-(5-benzo(1,3)dioxol-5-yl-4-pyridin-2-yl-1H-imidazol-2-yl)benzamide] results in decreased expression of LINC00664 mRNA (PMID 27188386)
- [NOG protein co-treated with the compound co-treated with dorsomorphin co-treated with 4-(5-benzo(1,3)dioxol-5-yl-4-pyridin-2-yl-1H-imidazol-2-yl)benzamide] results in decreased expression of LINC00960 mRNA (PMID 27188386)
- [NOG protein co-treated with the compound co-treated with dorsomorphin co-treated with 4-(5-benzo(1,3)dioxol-5-yl-4-pyridin-2-yl-1H-imidazol-2-yl)benzamide] results in decreased expression of LINC01138 mRNA (PMID 27188386)
- [NOG protein co-treated with the compound co-treated with dorsomorphin co-treated with 4-(5-benzo(1,3)dioxol-5-yl-4-pyridin-2-yl-1H-imidazol-2-yl)benzamide] results in increased expression of LINC01234 mRNA (PMID 27188386)
- [NOG protein co-treated with the compound co-treated with dorsomorphin co-treated with 4-(5-benzo(1,3)dioxol-5-yl-4-pyridin-2-yl-1H-imidazol-2-yl)benzamide] results in increased expression of LINC-PINT mRNA (PMID 27188386)
- [NOG protein co-treated with the compound co-treated with dorsomorphin co-treated with 4-(5-benzo(1,3)dioxol-5-yl-4-pyridin-2-yl-1H-imidazol-2-yl)benzamide] results in decreased expression of LIX1 mRNA (PMID 27188386)
- [NOG protein co-treated with the compound co-treated with dorsomorphin co-treated with 4-(5-benzo(1,3)dioxol-5-yl-4-pyridin-2-yl-1H-imidazol-2-yl)benzamide] results in decreased expression of LMF1 mRNA (PMID 27188386)
- [NOG protein co-treated with the compound co-treated with dorsomorphin co-treated with 4-(5-benzo(1,3)dioxol-5-yl-4-pyridin-2-yl-1H-imidazol-2-yl)benzamide] results in decreased expression of LMLN mRNA (PMID 27188386)
- [NOG protein co-treated with the compound co-treated with dorsomorphin co-treated with 4-(5-benzo(1,3)dioxol-5-yl-4-pyridin-2-yl-1H-imidazol-2-yl)benzamide] results in decreased expression of LMO1 mRNA (PMID 27188386)
- [NOG protein co-treated with the compound co-treated with dorsomorphin co-treated with 4-(5-benzo(1,3)dioxol-5-yl-4-pyridin-2-yl-1H-imidazol-2-yl)benzamide] results in decreased expression of LMO3 mRNA (PMID 27188386)
- [NOG protein co-treated with the compound co-treated with dorsomorphin co-treated with 4-(5-benzo(1,3)dioxol-5-yl-4-pyridin-2-yl-1H-imidazol-2-yl)benzamide] results in increased expression of LMO7 mRNA (PMID 27188386)
- [NOG protein co-treated with the compound co-treated with dorsomorphin co-treated with 4-(5-benzo(1,3)dioxol-5-yl-4-pyridin-2-yl-1H-imidazol-2-yl)benzamide] results in increased expression of LNX1 mRNA (PMID 27188386)
- [NOG protein co-treated with the compound co-treated with dorsomorphin co-treated with 4-(5-benzo(1,3)dioxol-5-yl-4-pyridin-2-yl-1H-imidazol-2-yl)benzamide] results in increased expression of LONRF3 mRNA (PMID 27188386)
- [NOG protein co-treated with the compound co-treated with dorsomorphin co-treated with 4-(5-benzo(1,3)dioxol-5-yl-4-pyridin-2-yl-1H-imidazol-2-yl)benzamide] results in decreased expression of LRRC34 mRNA (PMID 27188386)
- [NOG protein co-treated with the compound co-treated with dorsomorphin co-treated with 4-(5-benzo(1,3)dioxol-5-yl-4-pyridin-2-yl-1H-imidazol-2-yl)benzamide] results in decreased expression of LRRC3B mRNA (PMID 27188386)
- [NOG protein co-treated with the compound co-treated with dorsomorphin co-treated with 4-(5-benzo(1,3)dioxol-5-yl-4-pyridin-2-yl-1H-imidazol-2-yl)benzamide] results in decreased expression of LRRC55 mRNA (PMID 27188386)
- [NOG protein co-treated with the compound co-treated with dorsomorphin co-treated with 4-(5-benzo(1,3)dioxol-5-yl-4-pyridin-2-yl-1H-imidazol-2-yl)benzamide] results in decreased expression of LRRTM4 mRNA (PMID 27188386)
- [NOG protein co-treated with the compound co-treated with dorsomorphin co-treated with 4-(5-benzo(1,3)dioxol-5-yl-4-pyridin-2-yl-1H-imidazol-2-yl)benzamide] results in decreased expression of LZTFL1 mRNA (PMID 27188386)
- [NOG protein co-treated with the compound co-treated with dorsomorphin co-treated with 4-(5-benzo(1,3)dioxol-5-yl-4-pyridin-2-yl-1H-imidazol-2-yl)benzamide] results in decreased expression of MAB21L2 mRNA (PMID 27188386)
- [NOG protein co-treated with the compound co-treated with dorsomorphin co-treated with 4-(5-benzo(1,3)dioxol-5-yl-4-pyridin-2-yl-1H-imidazol-2-yl)benzamide] results in increased expression of MACC1 mRNA (PMID 27188386)
- [NOG protein co-treated with the compound co-treated with dorsomorphin co-treated with 4-(5-benzo(1,3)dioxol-5-yl-4-pyridin-2-yl-1H-imidazol-2-yl)benzamide] results in decreased expression of MACROH2A1 mRNA (PMID 27188386)
- [NOG protein co-treated with the compound co-treated with dorsomorphin co-treated with 4-(5-benzo(1,3)dioxol-5-yl-4-pyridin-2-yl-1H-imidazol-2-yl)benzamide] results in increased expression of MAFF mRNA (PMID 27188386)
- [NOG protein co-treated with the compound co-treated with dorsomorphin co-treated with 4-(5-benzo(1,3)dioxol-5-yl-4-pyridin-2-yl-1H-imidazol-2-yl)benzamide] results in increased expression of MAFG mRNA (PMID 27188386)
- [NOG protein co-treated with the compound co-treated with dorsomorphin co-treated with 4-(5-benzo(1,3)dioxol-5-yl-4-pyridin-2-yl-1H-imidazol-2-yl)benzamide] results in increased expression of MAN1A1 mRNA (PMID 27188386)
- [NOG protein co-treated with the compound co-treated with dorsomorphin co-treated with 4-(5-benzo(1,3)dioxol-5-yl-4-pyridin-2-yl-1H-imidazol-2-yl)benzamide] results in decreased expression of MAN1C1 mRNA (PMID 27188386)
- [NOG protein co-treated with the compound co-treated with dorsomorphin co-treated with 4-(5-benzo(1,3)dioxol-5-yl-4-pyridin-2-yl-1H-imidazol-2-yl)benzamide] results in increased expression of MAP1A mRNA (PMID 27188386)
- [NOG protein co-treated with the compound co-treated with dorsomorphin co-treated with 4-(5-benzo(1,3)dioxol-5-yl-4-pyridin-2-yl-1H-imidazol-2-yl)benzamide] results in decreased expression of MAP2K6 mRNA (PMID 27188386)
- [NOG protein co-treated with the compound co-treated with dorsomorphin co-treated with 4-(5-benzo(1,3)dioxol-5-yl-4-pyridin-2-yl-1H-imidazol-2-yl)benzamide] results in increased expression of MAP3K14 mRNA (PMID 27188386)
- [NOG protein co-treated with the compound co-treated with dorsomorphin co-treated with 4-(5-benzo(1,3)dioxol-5-yl-4-pyridin-2-yl-1H-imidazol-2-yl)benzamide] results in decreased expression of MAP6 mRNA (PMID 27188386)
- [NOG protein co-treated with the compound co-treated with dorsomorphin co-treated with 4-(5-benzo(1,3)dioxol-5-yl-4-pyridin-2-yl-1H-imidazol-2-yl)benzamide] results in decreased expression of MAP7 mRNA (PMID 27188386)
- [NOG protein co-treated with the compound co-treated with dorsomorphin co-treated with 4-(5-benzo(1,3)dioxol-5-yl-4-pyridin-2-yl-1H-imidazol-2-yl)benzamide] results in decreased expression of MARCHF1 mRNA (PMID 27188386)
- [NOG protein co-treated with the compound co-treated with dorsomorphin co-treated with 4-(5-benzo(1,3)dioxol-5-yl-4-pyridin-2-yl-1H-imidazol-2-yl)benzamide] results in increased expression of MARS1 mRNA (PMID 27188386)
- [NOG protein co-treated with the compound co-treated with dorsomorphin co-treated with 4-(5-benzo(1,3)dioxol-5-yl-4-pyridin-2-yl-1H-imidazol-2-yl)benzamide] results in increased expression of MARVELD3 mRNA (PMID 27188386)
- [NOG protein co-treated with the compound co-treated with dorsomorphin co-treated with 4-(5-benzo(1,3)dioxol-5-yl-4-pyridin-2-yl-1H-imidazol-2-yl)benzamide] results in decreased expression of MATK mRNA (PMID 27188386)
- [NOG protein co-treated with the compound co-treated with dorsomorphin co-treated with 4-(5-benzo(1,3)dioxol-5-yl-4-pyridin-2-yl-1H-imidazol-2-yl)benzamide] results in increased expression of MCC mRNA (PMID 27188386)
- [NOG protein co-treated with the compound co-treated with dorsomorphin co-treated with 4-(5-benzo(1,3)dioxol-5-yl-4-pyridin-2-yl-1H-imidazol-2-yl)benzamide] results in decreased expression of MCM7 mRNA (PMID 27188386)
- [NOG protein co-treated with the compound co-treated with dorsomorphin co-treated with 4-(5-benzo(1,3)dioxol-5-yl-4-pyridin-2-yl-1H-imidazol-2-yl)benzamide] results in increased expression of MCOLN3 mRNA (PMID 27188386)
- [NOG protein co-treated with the compound co-treated with dorsomorphin co-treated with 4-(5-benzo(1,3)dioxol-5-yl-4-pyridin-2-yl-1H-imidazol-2-yl)benzamide] results in increased expression of MCTP1 mRNA (PMID 27188386)
- [NOG protein co-treated with the compound co-treated with dorsomorphin co-treated with 4-(5-benzo(1,3)dioxol-5-yl-4-pyridin-2-yl-1H-imidazol-2-yl)benzamide] results in increased expression of MDM2 mRNA (PMID 27188386)
- [NOG protein co-treated with the compound co-treated with dorsomorphin co-treated with 4-(5-benzo(1,3)dioxol-5-yl-4-pyridin-2-yl-1H-imidazol-2-yl)benzamide] results in increased expression of ME1 mRNA (PMID 27188386)
- [NOG protein co-treated with the compound co-treated with dorsomorphin co-treated with 4-(5-benzo(1,3)dioxol-5-yl-4-pyridin-2-yl-1H-imidazol-2-yl)benzamide] results in decreased expression of ME3 mRNA (PMID 27188386)
- [NOG protein co-treated with the compound co-treated with dorsomorphin co-treated with 4-(5-benzo(1,3)dioxol-5-yl-4-pyridin-2-yl-1H-imidazol-2-yl)benzamide] results in decreased expression of MED24 mRNA (PMID 27188386)
- [NOG protein co-treated with the compound co-treated with dorsomorphin co-treated with 4-(5-benzo(1,3)dioxol-5-yl-4-pyridin-2-yl-1H-imidazol-2-yl)benzamide] results in decreased expression of MEIOB mRNA (PMID 27188386)
- [NOG protein co-treated with the compound co-treated with dorsomorphin co-treated with 4-(5-benzo(1,3)dioxol-5-yl-4-pyridin-2-yl-1H-imidazol-2-yl)benzamide] results in increased expression of MEOX1 mRNA (PMID 27188386)
- [NOG protein co-treated with the compound co-treated with dorsomorphin co-treated with 4-(5-benzo(1,3)dioxol-5-yl-4-pyridin-2-yl-1H-imidazol-2-yl)benzamide] results in decreased expression of MFAP3L mRNA (PMID 27188386)
- [NOG protein co-treated with the compound co-treated with dorsomorphin co-treated with 4-(5-benzo(1,3)dioxol-5-yl-4-pyridin-2-yl-1H-imidazol-2-yl)benzamide] results in decreased expression of MFNG mRNA (PMID 27188386)
- [NOG protein co-treated with the compound co-treated with dorsomorphin co-treated with 4-(5-benzo(1,3)dioxol-5-yl-4-pyridin-2-yl-1H-imidazol-2-yl)benzamide] results in increased expression of MIAT mRNA (PMID 27188386)
- [NOG protein co-treated with the compound co-treated with dorsomorphin co-treated with 4-(5-benzo(1,3)dioxol-5-yl-4-pyridin-2-yl-1H-imidazol-2-yl)benzamide] results in decreased expression of MIF4GD mRNA (PMID 27188386)
- [NOG protein co-treated with the compound co-treated with dorsomorphin co-treated with 4-(5-benzo(1,3)dioxol-5-yl-4-pyridin-2-yl-1H-imidazol-2-yl)benzamide] results in decreased expression of MIR124-2HG mRNA (PMID 27188386)
- [NOG protein co-treated with the compound co-treated with dorsomorphin co-treated with 4-(5-benzo(1,3)dioxol-5-yl-4-pyridin-2-yl-1H-imidazol-2-yl)benzamide] results in decreased expression of MIR210HG mRNA (PMID 27188386)
- [NOG protein co-treated with the compound co-treated with dorsomorphin co-treated with 4-(5-benzo(1,3)dioxol-5-yl-4-pyridin-2-yl-1H-imidazol-2-yl)benzamide] results in increased expression of MIR22HG mRNA (PMID 27188386)
- [NOG protein co-treated with the compound co-treated with dorsomorphin co-treated with 4-(5-benzo(1,3)dioxol-5-yl-4-pyridin-2-yl-1H-imidazol-2-yl)benzamide] results in increased expression of MIR34A mRNA (PMID 27188386)
- [NOG protein co-treated with the compound co-treated with dorsomorphin co-treated with 4-(5-benzo(1,3)dioxol-5-yl-4-pyridin-2-yl-1H-imidazol-2-yl)benzamide] results in increased expression of MIR570HG mRNA (PMID 27188386)
- [NOG protein co-treated with the compound co-treated with dorsomorphin co-treated with 4-(5-benzo(1,3)dioxol-5-yl-4-pyridin-2-yl-1H-imidazol-2-yl)benzamide] results in decreased expression of MKLN1 mRNA (PMID 27188386)
- [NOG protein co-treated with the compound co-treated with dorsomorphin co-treated with 4-(5-benzo(1,3)dioxol-5-yl-4-pyridin-2-yl-1H-imidazol-2-yl)benzamide] results in decreased expression of MMAB mRNA (PMID 27188386)
- [NOG protein co-treated with the compound co-treated with dorsomorphin co-treated with 4-(5-benzo(1,3)dioxol-5-yl-4-pyridin-2-yl-1H-imidazol-2-yl)benzamide] results in increased expression of MNX1 mRNA (PMID 27188386)
- [NOG protein co-treated with the compound co-treated with dorsomorphin co-treated with 4-(5-benzo(1,3)dioxol-5-yl-4-pyridin-2-yl-1H-imidazol-2-yl)benzamide] results in increased expression of MPHOSPH8 mRNA (PMID 27188386)
- [NOG protein co-treated with the compound co-treated with dorsomorphin co-treated with 4-(5-benzo(1,3)dioxol-5-yl-4-pyridin-2-yl-1H-imidazol-2-yl)benzamide] results in decreased expression of MPI mRNA (PMID 27188386)
- [NOG protein co-treated with the compound co-treated with dorsomorphin co-treated with 4-(5-benzo(1,3)dioxol-5-yl-4-pyridin-2-yl-1H-imidazol-2-yl)benzamide] results in decreased expression of MRPS14 mRNA (PMID 27188386)
- [NOG protein co-treated with the compound co-treated with dorsomorphin co-treated with 4-(5-benzo(1,3)dioxol-5-yl-4-pyridin-2-yl-1H-imidazol-2-yl)benzamide] results in decreased expression of MSRB3 mRNA (PMID 27188386)
- [NOG protein co-treated with the compound co-treated with dorsomorphin co-treated with 4-(5-benzo(1,3)dioxol-5-yl-4-pyridin-2-yl-1H-imidazol-2-yl)benzamide] results in increased expression of MSX1 mRNA (PMID 27188386)
- [NOG protein co-treated with the compound co-treated with dorsomorphin co-treated with 4-(5-benzo(1,3)dioxol-5-yl-4-pyridin-2-yl-1H-imidazol-2-yl)benzamide] results in increased expression of MSX2 mRNA (PMID 27188386)
- [NOG protein co-treated with the compound co-treated with dorsomorphin co-treated with 4-(5-benzo(1,3)dioxol-5-yl-4-pyridin-2-yl-1H-imidazol-2-yl)benzamide] results in increased expression of MT1E mRNA (PMID 27188386)
- [NOG protein co-treated with the compound co-treated with dorsomorphin co-treated with 4-(5-benzo(1,3)dioxol-5-yl-4-pyridin-2-yl-1H-imidazol-2-yl)benzamide] results in increased expression of MT1F mRNA (PMID 27188386)
- [NOG protein co-treated with the compound co-treated with dorsomorphin co-treated with 4-(5-benzo(1,3)dioxol-5-yl-4-pyridin-2-yl-1H-imidazol-2-yl)benzamide] results in increased expression of MT1G mRNA (PMID 27188386)
- [NOG protein co-treated with the compound co-treated with dorsomorphin co-treated with 4-(5-benzo(1,3)dioxol-5-yl-4-pyridin-2-yl-1H-imidazol-2-yl)benzamide] results in increased expression of MT1H mRNA (PMID 27188386)
- [NOG protein co-treated with the compound co-treated with dorsomorphin co-treated with 4-(5-benzo(1,3)dioxol-5-yl-4-pyridin-2-yl-1H-imidazol-2-yl)benzamide] results in increased expression of MT1HL1 mRNA (PMID 27188386)
- [NOG protein co-treated with the compound co-treated with dorsomorphin co-treated with 4-(5-benzo(1,3)dioxol-5-yl-4-pyridin-2-yl-1H-imidazol-2-yl)benzamide] results in increased expression of MT1M mRNA (PMID 27188386)
- [NOG protein co-treated with the compound co-treated with dorsomorphin co-treated with 4-(5-benzo(1,3)dioxol-5-yl-4-pyridin-2-yl-1H-imidazol-2-yl)benzamide] results in increased expression of MT1X mRNA (PMID 27188386)
- [NOG protein co-treated with the compound co-treated with dorsomorphin co-treated with 4-(5-benzo(1,3)dioxol-5-yl-4-pyridin-2-yl-1H-imidazol-2-yl)benzamide] results in increased expression of MT2A mRNA (PMID 27188386)
- [NOG protein co-treated with the compound co-treated with dorsomorphin co-treated with 4-(5-benzo(1,3)dioxol-5-yl-4-pyridin-2-yl-1H-imidazol-2-yl)benzamide] results in decreased expression of MTSS1 mRNA (PMID 27188386)
- [NOG protein co-treated with the compound co-treated with dorsomorphin co-treated with 4-(5-benzo(1,3)dioxol-5-yl-4-pyridin-2-yl-1H-imidazol-2-yl)benzamide] results in increased expression of MUC15 mRNA (PMID 27188386)
- [NOG protein co-treated with the compound co-treated with dorsomorphin co-treated with 4-(5-benzo(1,3)dioxol-5-yl-4-pyridin-2-yl-1H-imidazol-2-yl)benzamide] results in increased expression of MXD1 mRNA (PMID 27188386)
- [NOG protein co-treated with the compound co-treated with dorsomorphin co-treated with 4-(5-benzo(1,3)dioxol-5-yl-4-pyridin-2-yl-1H-imidazol-2-yl)benzamide] results in decreased expression of MYCL mRNA (PMID 27188386)
- [NOG protein co-treated with the compound co-treated with dorsomorphin co-treated with 4-(5-benzo(1,3)dioxol-5-yl-4-pyridin-2-yl-1H-imidazol-2-yl)benzamide] results in increased expression of MYLIP mRNA (PMID 27188386)
- [NOG protein co-treated with the compound co-treated with dorsomorphin co-treated with 4-(5-benzo(1,3)dioxol-5-yl-4-pyridin-2-yl-1H-imidazol-2-yl)benzamide] results in decreased expression of MYLK mRNA (PMID 27188386)
- [NOG protein co-treated with the compound co-treated with dorsomorphin co-treated with 4-(5-benzo(1,3)dioxol-5-yl-4-pyridin-2-yl-1H-imidazol-2-yl)benzamide] results in increased expression of MYO10 mRNA (PMID 27188386)

Compound: p-Chloromercuribenzoic Acid (MeSH D020245)
